Possible Mus musculus genes, matched automatically to the figure's text: Myc, Hk, Pdk1

Caption: Relationship between AKT signaling, target enzymes, and their affected metabolisms. Abbreviations: FOXO, forkhead box transcription factors; HIF, hypoxia-inducible factor; mTORC1, mechanistic target of rapamycin complex 1; S6K1, mTOR substrate S6 kinase 1; sterol regulatory element-binding transcription factor 1; SREBP1; HK, hexokinase; PFK1/2, phosphofructokinase 1/2; PDK1, pyruvate dehydrogenase kinase 1; LDH, lactate dehydrogenase; PDH, pyruvate dehydrogenase; PPP, pentose phosphate pathway.
Paper: Impacts of Oxidative Stress and PI3K/AKT/mTOR on Metabolism and the Future Direction of Investigating Fucoidan-Modulated Metabolism. Jun-Ping Shiau, et al. Antioxidants (Basel). 2022 May;11(5):911. PMC9137824, F3
Pathway figure: Impacts of Oxidative Stress and PI3K/AKT/mTOR on Metabolism and the Future Direction of Investigating Fucoidan-Modulated Metabolism
